Virtual Cell model, repository smgroves/VCell_Analysis: 006_10_26 CPC_metacentric_relaxed_MCF10A_chr19_PMP1

cloned from '006_10_26 CPC_metacentric_relaxed_MCF10A_chr19_PMP1' owned by user aca9pw
cloned from '01_06_26 CPC_metacentric_relaxed_MCF10A_chr19_PMP1_CPCactive_newKcat' owned by user smgroves
cloned from '01_03_26 CPC_metacentric_relaxed_MCF10A_chr19_PMP1_CPCactive' owned by user aca9pw
cloned from '06_21_25 CPC_metacentric_relaxed_model' owned by user 234.rosee
cloned from '02_24_25 CPC_metacentric_relaxed_model' owned by user aca9pw
cloned from '10_16_23_CPC_relaxed_RefModel_128x64' owned by user smgroves
cloned from '08_21_23_CPC_relaxed_RefModel_Mps1_phos_Plk1a transactiv' owned by user aca9pw
cloned from 'sam_07_31_23_CPC_model_relaxed_IX_hdiffusion_LineGeometry_.01um' owned by user sampresman
cloned from '07_31_23_CPC_model_relaxed_IX_hdiffusion_LineGeometry_.02um_dslow' owned by user aca9pw
cloned from 'sam_07_17_23_CPC_model_relaxed_IX_hdiffusion_LineGeometry_.02um' owned by user sampresman
cloned from '06_14_23_CPC_model_relaxed_IX_kpps' owned by user aca9pw

Compartments: void; chr

Species
- HASPINi [chr]: initial (HASPIN_ic * ((x >= L_has_x3) && (x <= R_has_x4)))
- HASPINa [chr]: initial 0
- PLK1a [chr]: initial (PLK1_ic * PLK1a_frac)
- H3 [chr]: initial ((Histone_ic * ((y < kin_y1) || (y > kin_y2))) + ((Histone_ic * Histone_densadj) * ((y >= kin_y1) && (y <= kin_y2))))
- pH3 [chr]: initial 0
- pKNL1 [chr]: initial 0
- BUB1a [chr]: initial BUB1_ic
- H2A [chr]: initial ((Histone_ic * Havail_arms * ((y < kin_y1) || (y > kin_y2))) + ((Histone_ic * Histone_densadj * Havail_cent) * ((y >= kin_y1) && (y <= kin_y2))))
- pH2A [chr]: initial 0
- SGO1 [chr]: initial (SGO1_ic - (CPC_ic * prebound_frac))
- pH2A_SGO1 [chr]: initial 0
- CPCi [chr]: initial ((CPC_ic - (CPC_ic * prebound_frac)) * CPCi_frac)
- pH3_CPCi [chr]: initial 0
- pH2A_SGO1_CPCi [chr]: initial 0
- CPCa [chr]: initial ((CPC_ic - (CPC_ic * prebound_frac)) * CPCa_frac)
- pH3_CPCa [chr]: initial 0
- pH2A_SGO1_CPCa [chr]: initial 0
- PLK1i [chr]: initial (PLK1_ic * PLK1i_frac)
- TTKi [chr]: initial (TTK_ic * TTKi_frac)
- pTTKi [chr]: initial 0
- TTKa [chr]: initial (TTK_ic * TTKa_frac)
- pTTKa [chr]: initial 0
- NDC80 [chr]: initial (NDC80_ic * (((x >= R_kin_x1) && (x <= R_kin_x2) && (y >= kin_y1) && (y <= kin_y2)) || ((x >= L_kin_x1) && (x <= L_kin_x2) && (y >= kin_y1) && (y <= kin_y2))))
- pNDC80 [chr]: initial 0
- NDC80_TTKi [chr]: initial 0
- NDC80_pTTKi [chr]: initial 0
- pNDC80_TTKi [chr]: initial 0
- pNDC80_pTTKi [chr]: initial 0
- NDC80_TTKa [chr]: initial 0
- NDC80_pTTKa [chr]: initial 0
- pNDC80_TTKa [chr]: initial 0
- pNDC80_pTTKa [chr]: initial 0
- KNL1 [chr]: initial (KNL1_ic * (((x >= R_kin_x1) && (x <= R_kin_x2) && (y >= kin_y1) && (y <= kin_y2)) || ((x >= L_kin_x1) && (x <= L_kin_x2) && (y >= kin_y1) && (y <= kin_y2))))
- SGO1_CPCi [chr]: initial (CPC_ic * prebound_frac * CPCi_frac)
- SGO1_CPCa [chr]: initial (CPC_ic * prebound_frac * CPCa_frac)
- H3_CPCi [chr]: initial 0
- H3_CPCa [chr]: initial 0
- I [chr]: initial ((Histone_ic * I_arms * ((y < kin_y1) || (y > kin_y2))) + ((Histone_ic * I_cent) * ((y >= kin_y1) && (y <= kin_y2))))
- H3S10rep [chr]: initial Histone_ic
- pH3S10rep [chr]: initial 0
- pKNL1_bub1a [chr]: initial 0
- BUB1a_pknl1 [chr]: initial 0

Reactions
1. HASPIN_activation_PLK1a: HASPINi [chr] => HASPINa [chr]
   modifier: PLK1a [chr]
   rate = ((Vmax * HASPINi) / (Km + HASPINi))
   with Km = KmPLK1 uM, Vmax = (kcatPLK1 * PLK1a) uM.s-1
   in chr
2. HASPIN_deactivation: HASPINa [chr] => HASPINi [chr]
   rate = ((Kf * HASPINa) - (Kr * HASPINi))
   with Kf = kpp s-1, Kr = 0 s-1
   in chr
3. H3_phos_HASPINa: H3 [chr] <=> pH3 [chr]
   modifier: HASPINa [chr]
   rate = ((Vmax * H3) / (Km + H3))
   with Km = KmH3 uM, Vmax = (kcat * HASPINa) uM.s-1, kcat = kcatH3 s-1, KmH3 = 2.391 uM
   in chr
4. pH3_dephos: pH3 [chr] => H3 [chr]
   rate = ((Kf * pH3) - (Kr * H3))
   with Kf = kpp s-1, Kr = 0 s-1
   in chr
5. pKNL1_BUB1a_binding: pKNL1 [chr] + BUB1a [chr] => pKNL1_bub1a [chr] + BUB1a_pknl1 [chr]
   rate = (((Kf * pKNL1) * BUB1a) - ((Kr * pKNL1_bub1a) * BUB1a_pknl1))
   with Kf = kbind s-1.uM-1, Kr = 0 s-1.uM-1
   in chr
6. H2A_phos_BUB1a: H2A [chr] <=> pH2A [chr]
   modifiers: I [chr], BUB1a [chr]
   rate = ((Vmax * H2A) / (Km_app + H2A))
   with Km_app = (KmH2AH3 * (1.0 + (I / KiacH2A))) uM, Vmax = (kcatH2AH3 * BUB1a) uM.s-1
   in chr
7. pH2A_dephos: pH2A [chr] => H2A [chr]
   rate = ((Kf * pH2A) - (Kr * H2A))
   with Kf = kpp s-1, Kr = 0 s-1
   in chr
8. BUB1a:pknl1_unbinding: BUB1a_pknl1 [chr] => BUB1a [chr]
   rate = ((Kf * BUB1a_pknl1) - (Kr * BUB1a))
   with Kf = (kbind * Kd) s-1, Kr = 0 s-1, Kd = 0.2 uM
   in chr
9. pH2A_SGO1_binding: pH2A [chr] + SGO1 [chr] <=> pH2A_SGO1 [chr]
   rate = (((Kf * pH2A) * SGO1) - (Kr * pH2A_SGO1))
   with Kf = kbind s-1.uM-1, Kr = (Kf * KdpH2ASgo1) s-1
   in chr
10. pH3_CPCi_binding: CPCi [chr] + pH3 [chr] <=> pH3_CPCi [chr]
   rate = (((Kf * CPCi) * pH3) - (Kr * pH3_CPCi))
   with Kf = kbind s-1.uM-1, Kr = (Kf * KdpH3) s-1
   in chr
11. pH2A:SGO1_CPCi_binding: CPCi [chr] + pH2A_SGO1 [chr] <=> pH2A_SGO1_CPCi [chr]
   rate = (((Kf * CPCi) * pH2A_SGO1) - (Kr * pH2A_SGO1_CPCi))
   with Kf = kbind s-1.uM-1, Kr = (Kf * KdSgo1) s-1
   in chr
12. CPC_cis_activation: CPCi [chr] <=> CPCa [chr]
   rate = ((Kf * CPCi) - (Kr * CPCa))
   with Kf = kcisCPC s-1, Kr = kppCPC s-1
   in chr
13. pH3:CPC_cis_activation: pH3_CPCi [chr] <=> pH3_CPCa [chr]
   rate = ((Kf * pH3_CPCi) - (Kr * pH3_CPCa))
   with Kf = kcisCPC s-1, Kr = kppCPC s-1
   in chr
14. pH2A:SGO1:CPC_cis_activation: pH2A_SGO1_CPCi [chr] <=> pH2A_SGO1_CPCa [chr]
   rate = ((Kf * pH2A_SGO1_CPCi) - (Kr * pH2A_SGO1_CPCa))
   with Kf = kcisCPC s-1, Kr = kppCPC s-1
   in chr
15. CPC_trans_activation_panCPCa: CPCi [chr] <=> CPCa [chr]
   modifiers: H3_CPCa [chr], pH3_CPCa [chr], SGO1_CPCa [chr], pH2A_SGO1_CPCa [chr]
   rate = ((Vmax * CPCi) / (Km + CPCi))
   with Km = KmCPC uM, Vmax = (kcatCPC * (CPCa + H3_CPCa + pH3_CPCa + SGO1_CPCa + pH2A_SGO1_CPCa)) uM.s-1
   in chr
16. pH3:CPC_trans_activation_panCPCa: pH3_CPCi [chr] <=> pH3_CPCa [chr]
   modifiers: CPCa [chr], H3_CPCa [chr], SGO1_CPCa [chr], pH2A_SGO1_CPCa [chr]
   rate = ((Vmax * pH3_CPCi) / (Km + pH3_CPCi))
   with Km = KmCPC uM, Vmax = (kcatCPC * (CPCa + H3_CPCa + pH3_CPCa + SGO1_CPCa + pH2A_SGO1_CPCa)) uM.s-1
   in chr
17. pH2A:SGO1:CPC_trans_activation_panCPCa: pH2A_SGO1_CPCi [chr] <=> pH2A_SGO1_CPCa [chr]
   modifiers: CPCa [chr], H3_CPCa [chr], pH3_CPCa [chr], SGO1_CPCa [chr]
   rate = ((Vmax * pH2A_SGO1_CPCi) / (Km + pH2A_SGO1_CPCi))
   with Km = KmCPC uM, Vmax = (kcatCPC * (CPCa + H3_CPCa + pH3_CPCa + SGO1_CPCa + pH2A_SGO1_CPCa)) uM.s-1
   in chr
18. pH3_CPCa_binding: CPCa [chr] + pH3 [chr] <=> pH3_CPCa [chr]
   rate = (((Kf * CPCa) * pH3) - (Kr * pH3_CPCa))
   with Kf = kbind s-1.uM-1, Kr = (Kf * KdpH3) s-1
   in chr
19. pH2A:SGO1_CPCa_binding: pH2A_SGO1 [chr] + CPCa [chr] <=> pH2A_SGO1_CPCa [chr]
   rate = (((Kf * pH2A_SGO1) * CPCa) - (Kr * pH2A_SGO1_CPCa))
   with Kf = kbind s-1.uM-1, Kr = (Kf * KdSgo1) s-1
   in chr
20. PLK1_activation_panCPCa: PLK1i [chr] <=> PLK1a [chr]
   modifiers: CPCa [chr], H3_CPCa [chr], pH3_CPCa [chr], SGO1_CPCa [chr], pH2A_SGO1_CPCa [chr]
   rate = ((Vmax * PLK1i) / (Km + PLK1i))
   with Km = KmCPCsub uM, Vmax = (kcatCPCsub * (CPCa + H3_CPCa + pH3_CPCa + SGO1_CPCa + pH2A_SGO1_CPCa)) uM.s-1
   in chr
21. PLK1_deactivation: PLK1a [chr] => PLK1i [chr]
   rate = ((Kf * PLK1a) - (Kr * PLK1i))
   with Kf = kpp s-1, Kr = 0 s-1
   in chr
22. TTKi_phos_panCPCa: TTKi [chr] <=> pTTKi [chr]
   modifiers: CPCa [chr], H3_CPCa [chr], pH3_CPCa [chr], SGO1_CPCa [chr], pH2A_SGO1_CPCa [chr]
   rate = ((Vmax * TTKi) / (Km + TTKi))
   with Km = KmCPCsub uM, Vmax = (kcatCPCsub * (CPCa + H3_CPCa + pH3_CPCa + SGO1_CPCa + pH2A_SGO1_CPCa)) uM.s-1
   in chr
23. pTTKi_dephos: pTTKi [chr] => TTKi [chr]
   rate = ((Kf * pTTKi) - (Kr * TTKi))
   with Kf = kpp s-1, Kr = 0 s-1
   in chr
24. TTKa_phos_panCPCa: TTKa [chr] <=> pTTKa [chr]
   modifiers: CPCa [chr], H3_CPCa [chr], pH3_CPCa [chr], SGO1_CPCa [chr], pH2A_SGO1_CPCa [chr]
   rate = ((Vmax * TTKa) / (Km + TTKa))
   with Km = KmCPCsub uM, Vmax = (kcatCPCsub * (CPCa + H3_CPCa + pH3_CPCa + SGO1_CPCa + pH2A_SGO1_CPCa)) uM.s-1
   in chr
25. pTTKa_dephos: pTTKa [chr] => TTKa [chr]
   rate = ((Kf * pTTKa) - (Kr * TTKa))
   with Kf = kpp s-1, Kr = 0 s-1
   in chr
26. NDC80_phos_panCPCa: NDC80 [chr] <=> pNDC80 [chr]
   modifiers: CPCa [chr], H3_CPCa [chr], pH3_CPCa [chr], SGO1_CPCa [chr], pH2A_SGO1_CPCa [chr]
   rate = ((Vmax * NDC80) / (Km + NDC80))
   with Km = KmCPCsub uM, Vmax = (kcatCPCsub * (CPCa + H3_CPCa + pH3_CPCa + SGO1_CPCa + pH2A_SGO1_CPCa)) uM.s-1
   in chr
27. pNDC80_dephos: pNDC80 [chr] => NDC80 [chr]
   rate = ((Kf * pNDC80) - (Kr * NDC80))
   with Kf = kppKT s-1, Kr = 0 s-1
   in chr
28. NDC80_TTKi_binding: NDC80 [chr] + TTKi [chr] <=> NDC80_TTKi [chr]
   rate = (((Kf * NDC80) * TTKi) - (Kr * NDC80_TTKi))
   with Kf = kbind s-1.uM-1, Kr = (Kf * KdNDC80TTK) s-1
   in chr
29. NDC80_pTTKi_binding: NDC80 [chr] + pTTKi [chr] <=> NDC80_pTTKi [chr]
   rate = (((Kf * NDC80) * pTTKi) - (Kr * NDC80_pTTKi))
   with Kf = kbind s-1.uM-1, Kr = (Kf * KdNDC80pTTK) s-1
   in chr
30. pNDC80_TTKi_binding: pNDC80 [chr] + TTKi [chr] <=> pNDC80_TTKi [chr]
   rate = (((Kf * pNDC80) * TTKi) - (Kr * pNDC80_TTKi))
   with Kf = kbind s-1.uM-1, Kr = (Kf * KdNDC80TTK * phiNdc80) s-1
   in chr
31. pNDC80_pTTKi_binding: pNDC80 [chr] + pTTKi [chr] <=> pNDC80_pTTKi [chr]
   rate = (((Kf * pNDC80) * pTTKi) - (Kr * pNDC80_pTTKi))
   with Kf = kbind s-1.uM-1, Kr = (Kf * KdNDC80pTTK * phiNdc80) s-1
   in chr
32. NDC80_TTKa_binding: NDC80 [chr] + TTKa [chr] <=> NDC80_TTKa [chr]
   rate = (((Kf * NDC80) * TTKa) - (Kr * NDC80_TTKa))
   with Kf = kbind s-1.uM-1, Kr = (Kf * KdNDC80TTK) s-1
   in chr
33. NDC80_pTTKa_binding: NDC80 [chr] + pTTKa [chr] <=> NDC80_pTTKa [chr]
   rate = (((Kf * NDC80) * pTTKa) - (Kr * NDC80_pTTKa))
   with Kf = kbind s-1.uM-1, Kr = (Kf * KdNDC80pTTK) s-1
   in chr
34. pNDC80_TTKa_binding: pNDC80 [chr] + TTKa [chr] <=> pNDC80_TTKa [chr]
   rate = (((Kf * pNDC80) * TTKa) - (Kr * pNDC80_TTKa))
   with Kf = kbind s-1.uM-1, Kr = (Kf * KdNDC80TTK * phiNdc80) s-1
   in chr
35. pNDC80_pTTKa_binding: pNDC80 [chr] + pTTKa [chr] <=> pNDC80_pTTKa [chr]
   rate = (((Kf * pNDC80) * pTTKa) - (Kr * pNDC80_pTTKa))
   with Kf = kbind s-1.uM-1, Kr = (Kf * KdNDC80pTTK * phiNdc80) s-1
   in chr
36. NDC80:TTK_cis_activation: NDC80_TTKi [chr] <=> NDC80_TTKa [chr]
   rate = ((Kf * NDC80_TTKi) - (Kr * NDC80_TTKa))
   with Kf = kcisTTK s-1, Kr = kppKT s-1
   in chr
37. pNDC80:TTK_cis_activation: pNDC80_TTKi [chr] <=> pNDC80_TTKa [chr]
   rate = ((Kf * pNDC80_TTKi) - (Kr * pNDC80_TTKa))
   with Kf = kcisTTK s-1, Kr = kppKT s-1
   in chr
38. NDC80:pTTK_cis_activation: pNDC80_pTTKi [chr] <=> pNDC80_pTTKa [chr]
   rate = ((Kf * pNDC80_pTTKi) - (Kr * pNDC80_pTTKa))
   with Kf = kcisTTK s-1, Kr = kppKT s-1
   in chr
39. pNDC80:pTTK_cis_activation: pNDC80_pTTKi [chr] <=> pNDC80_pTTKa [chr]
   rate = ((Kf * pNDC80_pTTKi) - (Kr * pNDC80_pTTKa))
   with Kf = kcisTTK s-1, Kr = kppKT s-1
   in chr
40. NDC80:TTK_trans_activation: NDC80_TTKi [chr] <=> NDC80_TTKa [chr]
   modifiers: TTKa [chr], pTTKa [chr], NDC80_pTTKa [chr], pNDC80_TTKa [chr], pNDC80_pTTKa [chr]
   rate = ((Vmax * NDC80_TTKi) / (Km + NDC80_TTKi))
   with Km = KmTTK uM, Vmax = (kcatTTK * (TTKa + pTTKa + NDC80_TTKa + NDC80_pTTKa + pNDC80_TTKa + pNDC80_pTTKa)) uM.s-1
   in chr
41. pNDC80:TTK_trans_activation: pNDC80_TTKi [chr] <=> pNDC80_TTKa [chr]
   modifiers: TTKa [chr], pTTKa [chr], NDC80_TTKa [chr], NDC80_pTTKa [chr], pNDC80_pTTKa [chr]
   rate = ((Vmax * pNDC80_TTKi) / (Km + pNDC80_TTKi))
   with Km = KmTTK uM, Vmax = (kcatTTK * (TTKa + pTTKa + NDC80_TTKa + NDC80_pTTKa + pNDC80_TTKa + pNDC80_pTTKa)) uM.s-1
   in chr
42. NDC80:pTTK_trans_activation: NDC80_pTTKi [chr] <=> NDC80_pTTKa [chr]
   modifiers: TTKa [chr], pTTKa [chr], NDC80_TTKa [chr], pNDC80_TTKa [chr], pNDC80_pTTKa [chr]
   rate = ((Vmax * NDC80_pTTKi) / (Km + NDC80_pTTKi))
   with Km = KmTTK uM, Vmax = (kcatTTK * (TTKa + pTTKa + NDC80_TTKa + NDC80_pTTKa + pNDC80_TTKa + pNDC80_pTTKa)) uM.s-1
   in chr
43. pNDC80:pTTK_trans_activation: pNDC80_pTTKi [chr] <=> pNDC80_pTTKa [chr]
   modifiers: TTKa [chr], pTTKa [chr], NDC80_TTKa [chr], NDC80_pTTKa [chr], pNDC80_TTKa [chr]
   rate = ((Vmax * pNDC80_pTTKi) / (Km + pNDC80_pTTKi))
   with Km = KmTTK uM, Vmax = (kcatTTK * (TTKa + pTTKa + NDC80_TTKa + NDC80_pTTKa + pNDC80_TTKa + pNDC80_pTTKa)) uM.s-1
   in chr
44. KNL1_phos_panTTK: KNL1 [chr] <=> pKNL1 [chr]
   modifiers: TTKa [chr], pTTKa [chr], NDC80_TTKa [chr], NDC80_pTTKa [chr], pNDC80_TTKa [chr], pNDC80_pTTKa [chr]
   rate = ((Vmax * KNL1) / (Km + KNL1))
   with Km = kmTTKsub uM, Vmax = (kcatTTKsub * (TTKa + pTTKa + NDC80_TTKa + NDC80_pTTKa + pNDC80_TTKa + pNDC80_pTTKa)) uM.s-1
   in chr
45. pKNL1_dephos: pKNL1 [chr] => KNL1 [chr]
   rate = ((Kf * pKNL1) - (Kr * KNL1))
   with Kf = kppKT s-1, Kr = 0 s-1
   in chr
46. TTK_cis_activation: TTKi [chr] <=> TTKa [chr]
   rate = ((Kf * TTKi) - (Kr * TTKa))
   with Kf = kcisTTK s-1, Kr = kpp s-1
   in chr
47. pTTK_cis_activation: pTTKi [chr] <=> pTTKa [chr]
   rate = ((Kf * pTTKi) - (Kr * pTTKa))
   with Kf = kcisTTK s-1, Kr = kpp s-1
   in chr
48. TTKi_phos_PLK1a: TTKi [chr] <=> pTTKi [chr]
   modifier: PLK1a [chr]
   rate = ((Vmax * TTKi) / (Km + TTKi))
   with Km = KmPLK1 uM, Vmax = (kcatPLK1 * PLK1a) uM.s-1
   in chr
49. TTKa_phos_PLK1a: TTKa [chr] <=> pTTKa [chr]
   modifier: PLK1a [chr]
   rate = ((Vmax * TTKa) / (Km + TTKa))
   with Km = KmPLK1 uM, Vmax = (kcatPLK1 * PLK1a) uM.s-1
   in chr
50. TTK_trans_activation: TTKi [chr] <=> TTKa [chr]
   modifiers: pTTKa [chr], NDC80_TTKa [chr], NDC80_pTTKa [chr], pNDC80_TTKa [chr], pNDC80_pTTKa [chr]
   rate = ((Vmax * TTKi) / (Km + TTKi))
   with Km = KmTTK uM, Vmax = (kcatTTK * (TTKa + pTTKa + NDC80_TTKa + NDC80_pTTKa + pNDC80_TTKa + pNDC80_pTTKa)) uM.s-1
   in chr
51. pTTK_trans_activation: pTTKi [chr] <=> pTTKa [chr]
   modifiers: TTKa [chr], NDC80_TTKa [chr], NDC80_pTTKa [chr], pNDC80_TTKa [chr], pNDC80_pTTKa [chr]
   rate = ((Vmax * pTTKi) / (Km + pTTKi))
   with Km = KmTTK uM, Vmax = (kcatTTK * (TTKa + pTTKa + NDC80_TTKa + NDC80_pTTKa + pNDC80_TTKa + pNDC80_pTTKa)) uM.s-1
   in chr
52. KNL1_phos_PLK1a: KNL1 [chr] <=> pKNL1 [chr]
   modifier: PLK1a [chr]
   rate = ((Vmax * KNL1) / (Km + KNL1))
   with Km = Kmplk1 uM, Vmax = (kcatplk1 * PLK1a) uM.s-1
   in chr
53. HASPIN_activation_panCPCa: HASPINi [chr] <=> HASPINa [chr]
   modifiers: CPCa [chr], H3_CPCa [chr], pH3_CPCa [chr], SGO1_CPCa [chr], pH2A_SGO1_CPCa [chr]
   rate = ((Vmax * HASPINi) / (Km + HASPINi))
   with Km = KmCPCsub uM, Vmax = (kcatCPCsub * (CPCa + H3_CPCa + pH3_CPCa + SGO1_CPCa + pH2A_SGO1_CPCa)) uM.s-1
   in chr
54. SGO1_CPCi_binding: SGO1 [chr] + CPCi [chr] <=> SGO1_CPCi [chr]
   rate = (((Kf * SGO1) * CPCi) - (Kr * SGO1_CPCi))
   with Kf = kbind s-1.uM-1, Kr = (Kf * KdSgo1) s-1
   in chr
55. SGO1:CPCi_pH2A_binding: SGO1_CPCi [chr] + pH2A [chr] <=> pH2A_SGO1_CPCi [chr]
   rate = (((Kf * SGO1_CPCi) * pH2A) - (Kr * pH2A_SGO1_CPCi))
   with Kf = kbind s-1.uM-1, Kr = (Kf * KdpH2ASgo1) s-1
   in chr
56. SGO1_CPCa_binding: SGO1 [chr] + CPCa [chr] <=> SGO1_CPCa [chr]
   rate = (((Kf * SGO1) * CPCa) - (Kr * SGO1_CPCa))
   with Kf = kbind s-1.uM-1, Kr = (Kf * KdSgo1) s-1
   in chr
57. SGO1:CPCa_pH2A_binding: SGO1_CPCa [chr] + pH2A [chr] <=> pH2A_SGO1_CPCa [chr]
   rate = (((Kf * SGO1_CPCa) * pH2A) - (Kr * pH2A_SGO1_CPCa))
   with Kf = kbind s-1.uM-1, Kr = (Kf * KdpH2ASgo1) s-1
   in chr
58. SGO1:CPC_cis_activation: SGO1_CPCi [chr] <=> SGO1_CPCa [chr]
   rate = ((Kf * SGO1_CPCi) - (Kr * SGO1_CPCa))
   with Kf = kcisCPC s-1, Kr = kppCPC s-1
   in chr
59. SGO1:CPC_trans_activation_panCPCa: SGO1_CPCi [chr] <=> SGO1_CPCa [chr]
   modifiers: CPCa [chr], H3_CPCa [chr], pH3_CPCa [chr], pH2A_SGO1_CPCa [chr]
   rate = ((Vmax * SGO1_CPCi) / (Km + SGO1_CPCi))
   with Km = KmCPC uM, Vmax = (kcatCPC * (CPCa + H3_CPCa + pH3_CPCa + SGO1_CPCa + pH2A_SGO1_CPCa)) uM.s-1
   in chr
60. H3_CPCi_binding: H3 [chr] + CPCi [chr] <=> H3_CPCi [chr]
   rate = (((Kf * H3) * CPCi) - (Kr * H3_CPCi))
   with Kf = kbind s-1.uM-1, Kr = (Kf * KdH3) s-1
   in chr
61. H3:CPC_cis_activation: H3_CPCi [chr] <=> H3_CPCa [chr]
   rate = ((Kf * H3_CPCi) - (Kr * H3_CPCa))
   with Kf = kcisCPC s-1, Kr = kppCPC s-1
   in chr
62. H3:CPC_trans_activation_panCPCa: H3_CPCi [chr] <=> H3_CPCa [chr]
   modifiers: CPCa [chr], pH3_CPCa [chr], SGO1_CPCa [chr], pH2A_SGO1_CPCa [chr]
   rate = ((Vmax * H3_CPCi) / (Km + H3_CPCi))
   with Km = KmCPC uM, Vmax = (kcatCPC * (CPCa + H3_CPCa + pH3_CPCa + SGO1_CPCa + pH2A_SGO1_CPCa)) uM.s-1
   in chr
63. H3_CPCa_binding: H3 [chr] + CPCa [chr] <=> H3_CPCa [chr]
   rate = (((Kf * H3) * CPCa) - (Kr * H3_CPCa))
   with Kf = kbind s-1.uM-1, Kr = (Kf * KdH3) s-1
   in chr
64. NDC80:TTKi_phos_panCPCa: NDC80_TTKi [chr] <=> pNDC80_TTKi [chr]
   modifiers: CPCa [chr], H3_CPCa [chr], pH3_CPCa [chr], SGO1_CPCa [chr], pH2A_SGO1_CPCa [chr]
   rate = ((Vmax * NDC80_TTKi) / (Km + NDC80_TTKi))
   with Km = KmCPCsub uM, Vmax = (kcatCPCsub * (CPCa + H3_CPCa + pH3_CPCa + SGO1_CPCa + pH2A_SGO1_CPCa)) uM.s-1
   in chr
65. NDC80:pTTKi_phos_panCPCa: NDC80_pTTKi [chr] <=> pNDC80_pTTKi [chr]
   modifiers: CPCa [chr], H3_CPCa [chr], pH3_CPCa [chr], SGO1_CPCa [chr], pH2A_SGO1_CPCa [chr]
   rate = ((Vmax * NDC80_pTTKi) / (Km + NDC80_pTTKi))
   with Km = KmCPCsub uM, Vmax = (kcatCPCsub * (CPCa + H3_CPCa + pH3_CPCa + SGO1_CPCa + pH2A_SGO1_CPCa)) uM.s-1
   in chr
66. NDC80:pTTKa_phos_panCPCa: NDC80_pTTKa [chr] <=> pNDC80_pTTKa [chr]
   modifiers: CPCa [chr], H3_CPCa [chr], pH3_CPCa [chr], SGO1_CPCa [chr], pH2A_SGO1_CPCa [chr]
   rate = ((Vmax * NDC80_pTTKa) / (Km + NDC80_pTTKa))
   with Km = KmCPCsub uM, Vmax = (kcatCPCsub * (CPCa + H3_CPCa + pH3_CPCa + SGO1_CPCa + pH2A_SGO1_CPCa)) uM.s-1
   in chr
67. pNDC80:TTKi_dephos: pNDC80_TTKi [chr] => NDC80_TTKi [chr]
   rate = ((Kf * pNDC80_TTKi) - (Kr * NDC80_TTKi))
   with Kf = kppKT s-1, Kr = 0 s-1
   in chr
68. NDC80:TTKi_phosalt_panCPCa: NDC80_TTKi [chr] <=> NDC80_pTTKi [chr]
   modifiers: CPCa [chr], H3_CPCa [chr], pH3_CPCa [chr], SGO1_CPCa [chr], pH2A_SGO1_CPCa [chr]
   rate = ((Vmax * NDC80_TTKi) / (Km + NDC80_TTKi))
   with Km = KmCPCsub uM, Vmax = (kcatCPCsub * (CPCa + H3_CPCa + pH3_CPCa + SGO1_CPCa + pH2A_SGO1_CPCa)) uM.s-1
   in chr
69. NDC80:pTTKi_dephos: NDC80_pTTKi [chr] => NDC80_TTKi [chr]
   rate = ((Kf * NDC80_pTTKi) - (Kr * NDC80_TTKi))
   with Kf = kppKT s-1, Kr = 0 s-1
   in chr
70. NDC80:TTKi_phos_PLK1a: NDC80_TTKi [chr] <=> NDC80_pTTKi [chr]
   modifier: PLK1a [chr]
   rate = ((Vmax * NDC80_TTKi) / (Km + NDC80_TTKi))
   with Km = KmPLK1 uM, Vmax = (kcatPLK1 * PLK1a) uM.s-1
   in chr
71. pNDC80:pTTKi_dephos: pNDC80_pTTKi [chr] => NDC80_pTTKi [chr]
   rate = ((Kf * pNDC80_pTTKi) - (Kr * NDC80_pTTKi))
   with Kf = kppKT s-1, Kr = 0 s-1
   in chr
72. pNDC80:pTTKi_dephosalt: pNDC80_pTTKi [chr] => pNDC80_TTKi [chr]
   rate = ((Kf * pNDC80_pTTKi) - (Kr * pNDC80_TTKi))
   with Kf = kppKT s-1, Kr = 0 s-1
   in chr
73. pNDC80:TTKa_dephos: pNDC80_TTKa [chr] => NDC80_TTKa [chr]
   rate = ((Kf * pNDC80_TTKa) - (Kr * NDC80_TTKa))
   with Kf = kppKT s-1, Kr = 0 s-1
   in chr
74. NDC80:TTKa_phosalt_panCPCa: NDC80_TTKa [chr] <=> NDC80_pTTKa [chr]
   modifiers: CPCa [chr], H3_CPCa [chr], pH3_CPCa [chr], SGO1_CPCa [chr], pH2A_SGO1_CPCa [chr]
   rate = ((Vmax * NDC80_TTKa) / (Km + NDC80_TTKa))
   with Km = KmCPCsub uM, Vmax = (kcatCPCsub * (CPCa + H3_CPCa + pH3_CPCa + SGO1_CPCa + pH2A_SGO1_CPCa)) uM.s-1
   in chr
75. NDC80:pTTKa_dephos: NDC80_pTTKa [chr] => NDC80_TTKa [chr]
   rate = ((Kf * NDC80_pTTKa) - (Kr * NDC80_TTKa))
   with Kf = kppKT s-1, Kr = 0 s-1
   in chr
76. NDC80:TTKa_phos_PLK1a: NDC80_TTKa [chr] <=> NDC80_pTTKa [chr]
   modifier: PLK1a [chr]
   rate = ((Vmax * NDC80_TTKa) / (Km + NDC80_TTKa))
   with Km = KmPLK1 uM, Vmax = (kcatPLK1 * PLK1a) uM.s-1
   in chr
77. pNDC80:pTTKa_dephos: pNDC80_pTTKa [chr] => NDC80_pTTKa [chr]
   rate = ((Kf * pNDC80_pTTKa) - (Kr * NDC80_pTTKa))
   with Kf = kppKT s-1, Kr = 0 s-1
   in chr
78. pNDC80:pTTKa_dephosalt: pNDC80_pTTKa [chr] => pNDC80_TTKa [chr]
   rate = ((Kf * pNDC80_pTTKa) - (Kr * pNDC80_TTKa))
   with Kf = kppKT s-1, Kr = 0 s-1
   in chr
79. pNDC80:TTKa_phos_panCPCa: pNDC80_TTKa [chr] <=> pNDC80_pTTKa [chr]
   modifiers: CPCa [chr], H3_CPCa [chr], pH3_CPCa [chr], SGO1_CPCa [chr], pH2A_SGO1_CPCa [chr]
   rate = ((Vmax * pNDC80_TTKa) / (Km + pNDC80_TTKa))
   with Km = KmCPCsub uM, Vmax = (kcatCPCsub * (CPCa + H3_CPCa + pH3_CPCa + SGO1_CPCa + pH2A_SGO1_CPCa)) uM.s-1
   in chr
80. pNDC80:TTKa_phos_PLK1a: pNDC80_TTKa [chr] <=> pNDC80_pTTKa [chr]
   modifier: PLK1a [chr]
   rate = ((Vmax * pNDC80_TTKa) / (Km + pNDC80_TTKa))
   with Km = KmPLK1 uM, Vmax = (kcatPLK1 * PLK1a) uM.s-1
   in chr
81. pNDC80:TTKi_phos_panCPCa: pNDC80_TTKi [chr] <=> pNDC80_pTTKi [chr]
   modifiers: CPCa [chr], H3_CPCa [chr], pH3_CPCa [chr], SGO1_CPCa [chr], pH2A_SGO1_CPCa [chr]
   rate = ((Vmax * pNDC80_TTKi) / (Km + pNDC80_TTKi))
   with Km = KmCPCsub uM, Vmax = (kcatCPCsub * (CPCa + H3_CPCa + pH3_CPCa + SGO1_CPCa + pH2A_SGO1_CPCa)) uM.s-1
   in chr
82. pNDC80:TTKi_phos_PLK1a: pNDC80_TTKi [chr] <=> pNDC80_pTTKi [chr]
   modifier: PLK1a [chr]
   rate = ((Vmax * pNDC80_TTKi) / (Km + pNDC80_TTKi))
   with Km = KmPLK1 uM, Vmax = (kcatPLK1 * PLK1a) uM.s-1
   in chr
83. NDC80:TTKa_phos_panCPCa: NDC80_TTKa [chr] => pNDC80_TTKa [chr]
   modifiers: CPCa [chr], H3_CPCa [chr], pH3_CPCa [chr], SGO1_CPCa [chr], pH2A_SGO1_CPCa [chr]
   rate = ((Vmax * NDC80_TTKa) / (Km + NDC80_TTKa))
   with Km = KmCPCsub uM, Vmax = (kcatCPCsub * (CPCa + H3_CPCa + pH3_CPCa + SGO1_CPCa + pH2A_SGO1_CPCa)) uM.s-1
   in chr
84. H3S10rep_phos_panCPCa: H3S10rep [chr] <=> pH3S10rep [chr]
   modifiers: CPCa [chr], H3_CPCa [chr], pH3_CPCa [chr], SGO1_CPCa [chr], pH2A_SGO1_CPCa [chr]
   rate = ((Vmax * H3S10rep) / (Km + H3S10rep))
   with Km = KmCPCsub uM, Vmax = (kcatCPCsub * (CPCa + H3_CPCa + pH3_CPCa + SGO1_CPCa + pH2A_SGO1_CPCa)) uM.s-1
   in chr
85. pH3S10rep_dephos: pH3S10rep [chr] => H3S10rep [chr]
   rate = ((Kf * pH3S10rep) - (Kr * H3S10rep))
   with Kf = kpp s-1, Kr = 0 s-1
   in chr
86. pKNL1:bub1a_unbinding: pKNL1_bub1a [chr] => pKNL1 [chr]
   rate = ((Kf * pKNL1_bub1a) - (Kr * pKNL1))
   with Kf = (kbind * Kd) s-1, Kr = 0 s-1, Kd = 0.2 uM
   in chr
87. H2A_phos_BUB1a:pknl1: H2A [chr] <=> pH2A [chr]
   modifiers: I [chr], BUB1a_pknl1 [chr]
   rate = ((Vmax * H2A) / (Km_app + H2A))
   with Km_app = (KmH2AH3 * (1.0 + (I / KiacH2A))) uM, Vmax = (kcatH2AH3 * BUB1a_pknl1) uM.s-1
   in chr

Parameters
kpp = (kpp_ref * (0.5 + ((SGO1 + pH2A_SGO1 + pH2A_SGO1_CPCi + pH2A_SGO1_CPCa + SGO1_CPCi + SGO1_CPCa) / (SGO1 + pH2A_SGO1 + pH2A_SGO1_CPCi + pH2A_SGO1_CPCa + SGO1_CPCi + SGO1_CPCa + SGO1_ic)))) s-1; HASPIN_ic = (((HASPIN_copiespc * chrN_scaling) / avogadrosnumber) * (mol2umol / (has_vol * cum2liter))) uM; Dimmob = 0 um2.s-1; Dcyt = 1 um2.s-1; PLK1_ic = (((PLK1_copiespc * chrN_scaling) / avogadrosnumber) * (mol2umol / (cyt_vol * cum2liter))) uM; PLK1a_frac = 0.1; kcatCPC = 0.0205 s-1; KmCPC = 82.41 uM; kin_y1 = ((chrH * 0.5) - (kinH * 0.5)) um; chrH = 3.4 um; chrW = 1.3 um; kinH = 0.3 um
kinW = 0.075 um; Histone_ic = (max_nucleosome * 2.0 * nucleosome_acces * condensation_state) uM; kin_y2 = ((chrH * 0.5) + (kinH * 0.5)) um; L_kin_x2 = (x_mid - (KK_disSim / 2.0)) um; x_mid = (chrW / 2.0) um; KK_disRef = 0.575 um; R_kin_x1 = (x_mid + (KK_disSim / 2.0)) um; L_kin_x1 = (x_mid - (KK_disSim / 2.0) - kinW) um; R_kin_x2 = (x_mid + (KK_disSim / 2.0) + kinW) um; Histone_densadj = (KK_disRef / KK_disSim); Dslow_histones = (Da * alpha * ((t + t_step) ^ (alpha - 1.0))) um2.s-1; hasW = 0.1 um
hasH = chrH um; KK_disSim = 0.575 um; kbind = 0.2 uM-1.s-1; kppKT = (kpp_ref * (0.5 + ((SGO1 + pH2A_SGO1 + pH2A_SGO1_CPCi + pH2A_SGO1_CPCa + SGO1_CPCi + SGO1_CPCa) / (SGO1 + pH2A_SGO1 + pH2A_SGO1_CPCi + pH2A_SGO1_CPCa + SGO1_CPCi + SGO1_CPCa + SGO1_ic)))) s-1; KNL1_ic = ((KNL1_copiespc / avogadrosnumber) * (mol2umol / (chr_number * kin_vol * cum2liter))) uM; SGO1_ic = (((SGO1_copiespc * chrN_scaling) / avogadrosnumber) * (mol2umol / (cyt_vol * cum2liter))) uM; KdpH3 = 0.09 uM; CPC_ic = (((CPC_copiespc * chrN_scaling) / avogadrosnumber) * (mol2umol / (cyt_vol * cum2liter))) uM; kcisCPC = 1.07e-07 s-1; PLK1i_frac = (1.0 - PLK1a_frac); TTK_ic = (((TTK_copiespc * chrN_scaling) / avogadrosnumber) * (mol2umol / (cyt_vol * cum2liter))) uM; NDC80_ic = ((NDC80_copiespc / avogadrosnumber) * (mol2umol / (chr_number * kin_vol * cum2liter))) uM
KdNDC80TTK = 8.7 uM; phiNdc80 = 0.1; KdNDC80pTTK = 0.21 uM; kcisTTK = 5e-05 s-1; kcatTTK = 1.5833 s-1; KmTTK = 54 uM; TTKa_frac = 0.1; TTKi_frac = (1.0 - TTKa_frac); KdSgo1 = 0.0528 uM; chr_number = 46; vcell_depth = 1 um; kcatPLK1 = 12 s-1
KmPLK1 = 79 uM; BUB1_ic = (((BUB1_copiespc * chrN_scaling) / avogadrosnumber) * (mol2umol / (cyt_vol * cum2liter))) uM; KdpH2ASgo1 = 0.1 uM; KdH3 = 0.38 uM; t_step = 10 s; alpha = 0.5; Da = 0.001 um2; KiacH2A = (((KmH2AH3 * kbind) - kcatH2AH3) / kbind) uM; kcatH2AH3 = 1.71 s-1; I_arms = 0.6; I_cent = 0.1; Havail_arms = (1.0 - I_arms)
Havail_cent = (1.0 - I_cent); chr_vol = (3.1416 * ((chrW / 4.0) ^ 2.0) * chrH) um3; voxelL = 0.5 um; avogadrosnumber = 6.02214e+23 mol-1; mol2umol = 1e+06; cum2liter = 1e-15; CPC_copiespc = 399013; NDC80_copiespc = 292919; kinL = voxelL um; kin_vol = (kinH * (kinW * 2.0) * kinL) um3; KNL1_copiespc = 146459; BUB1_copiespc = 325994
SGO1_copiespc = 476121; TTK_copiespc = 149153; HASPIN_copiespc = 105676; hasL = voxelL um; has_vol = (hasH * hasW * hasL) um3; PLK1_copiespc = 1.30507e+06; max_nucleosome = 400 uM; nucleosome_acces = 0.15; L_has_x3 = (x_mid - (hasW / 2.0)) um; R_has_x4 = (x_mid + (hasW / 2.0)) um; kcatH3 = 0.467 s-1; condensation_state = 1
chrN_scaling = 0.00966955; cyt_vol = ((chrW * voxelL * chrH) - chr_vol) um3; CPCi_frac = (1.0 - CPCa_frac); kcatCPCsub = 0.7 s-1; KmCPCsub = 22.12 uM; kppCPC = 0.00063 s-1; kcatTTKsub = 0.0342 s-1; kmTTKsub = 19.2 uM; CPCa_frac = 0.6; Dslow_kt = (Da_kt * alpha_kt * ((t + t_step) ^ (alpha_kt - 1.0))) um2.s-1; alpha_kt = 0.5; Da_kt = 0.001 um2
KmH2AH3 = 10.4 uM; kpp_ref = 0.01 s-1; prebound_frac = (CPC_ic / (KdSgo1 + CPC_ic)); kcatplk1 = 1.5 s-1; Kmplk1 = 76 uM